Organism: Escherichia coli K-12 MG1655
Source: EcoCyc 27.1

Steps:
1. H+ + NADH + pyruvate <=> NAD+ + (R)-lactate (EC 1.1.1.28)
   enzyme: D-lactate dehydrogenase, encoded by ldhA (b1380); activated by pyruvate (allosteric), 2-oxobutanoate; inhibited by ATP, oxamate (mixed), oxamate (competitive), p-chloromercuriphenylsulfonate (competitive); Km pyruvate 7200 µM; kcat oxaloacetate 1100 /s, glyoxylate 100 /s, NADH 640 /s, pyruvate 410 /s; evidence: experimental, PMID 4297266, 2644194, 25401076, 776952, 6393891. Note: The E. coli B enzyme was purified and assayed [PMID 4297265, 4297266, 25401076].  In crude extracts, LdhA activity appears to be inhibited by nitrate and nitrite [PMID 776952].  Under higher pH conditions, the enzyme shows positive homotropic cooperativity [PMID 25401076].

Genes (1): ldhA

This is the pathway pyruvate fermentation to (R)-lactate

Identifier: PWY-8274
Synonyms: pyruvic acid fermentation to D-lactic acid
Pathway class: Pyruvate Fermentation to Lactate
Part of: mixed acid fermentation
